 phospho-N-acetylmuramoyl-pentapeptide transferase (Phospho-N-acetylmuramoyl-pentapeptide-transferase, mraY, UniProt A6VB88)

Organism: Pseudomonas paraeruginosa PA7
EC: 2.7.8.13

Function:
First step of the lipid cycle reactions in the biosynthesis of the cell wall peptidoglycan.

Reactions catalysed:
UDP-N-acetyl-α-D-muramoyl-L-alanyl-γ-D-glutamyl-meso-2,6-diaminopimeloyl-D-alanyl-D-alanine + di-trans,octa-cis-undecaprenyl phosphate => Uridine 5'-monophosphate + Undecaprenyl-diphospho-N-acetylmuramoyl-L-alanyl-D-glutamyl-meso-2,6-diaminopimeloyl-D-alanyl-D-alanine
N-Acetylmuramoyl-L-alanyl-D-glutamyl-L-lysyl-D-alanyl-D-alanine-diphosphoundecaprenyl-N-acetylglucosamine + di-trans,octa-cis-undecaprenyl phosphate => N-Acetylmuramoyl-L-alanyl-D-glutamyl-meso-2,6-diaminopimelyl-D-alanyl-D-alanine-diphosphoundecaprenol + Uridine 5'-monophosphate